Organic UV Filters Induce Toll-like-Receptors and Related Signaling Pathways in Peripheral Blood Mononuclear Cells of Juvenile Loggerhead Sea Turtles (Caretta caretta)
Organic UV Filters Induce Toll-like-Receptors and Related Signaling Pathways in Peripheral Blood Mononuclear Cells of Juvenile Loggerhead Sea Turtles (Caretta caretta). Paolo Cocci, et al. Animals (Basel). 2022 Mar;12(5):594. PMC8909695, F2

Illustration of the TLR/NF-κB signaling pathway, along with the log2 fold changes of 11 pathway genes in UV filter exposed loggerheads (LOQpos). Interleukin 1 beta (IL-1β) gene expression dataset was collected from our previous work, Cocci et al. []. ROS: reactive oxygen species; DAMPs: damage-associated molecular patterns; LPO: lipid peroxidation.

Text mining of the figure suggests these Homo sapiens genes: SET, LPO, TLR1, TLR2, RAC1, AKT3
